2,3,3',4,4'-pentachlorobiphenyl
Cavia porcellus, Comparative Toxicogenomics Database, MeSH C067940

2,3,3',4,4'-pentachlorobiphenyl results in increased activity of protein:
- AHR (PMID 25654323)
